iJN746: Valine, Leucine, and Isoleucine Metabolism
Organism: Pseudomonas putida KT2440
12 reactions and 11 genes.

1. 2-aceto-2-hydroxybutanoate synthase (ACHBS), EC 2.2.1.6
   2-Oxobutanoate + H+ + Pyruvate -> (S)-2-Aceto-2-hydroxybutanoate + CO2  (cytosol)
   Genes: ilvH and ilvB

2. Ketol-acid reductoisomerase (2-Acetolactate) (KARA2), EC 1.1.1.86
   (S)-2-Aceto-2-hydroxybutanoate + H+ + NADPH <-> (R)-2,3-Dihydroxy-3-methylpentanoate + NADP+  (cytosol)
   Genes: ilvC

3. Dihydroxy-acid dehydratase (2,3-dihydroxy-3-methylpentanoate) (DHAD2), EC 4.2.1.9
   (R)-2,3-Dihydroxy-3-methylpentanoate -> (S)-3-Methyl-2-oxopentanoate + H2O  (cytosol)
   Genes: ilvD

4. Isoleucyl-tRNA synthetase (ILETRS), EC 6.1.1.5
   ATP + L-Isoleucine + TRNA(Ile) -> AMP + L-Isoleucyl-tRNA(Ile) + Diphosphate  (cytosol)
   Genes: ileS

5. 3-isopropylmalate dehydrogenase (IPMD), EC 1.1.1.85
   3-Carboxy-2-hydroxy-4-methylpentanoate + NAD+ <-> 3-Carboxy-4-methyl-2-oxopentanoate + H+ + NADH  (cytosol)
   Genes: leuB

6. 2-Oxo-4-methyl-3-carboxypentanoate decarboxylation (OMCDC), EC 1.1.1.85
   3-Carboxy-4-methyl-2-oxopentanoate + H+ -> 4-Methyl-2-oxopentanoate + CO2  (cytosol)

7. 3-isopropylmalate dehydratase (IPPMIa), EC 4.2.1.33
   3-Carboxy-2-hydroxy-4-methylpentanoate <-> 2-Isopropylmaleate + H2O  (cytosol)
   Genes: leuD and leuC

8. 2-isopropylmalate hydratase (IPPMIb), EC 4.2.1.33
   2-Isopropylmaleate + H2O <-> 3-Carboxy-3-hydroxy-4-methylpentanoate  (cytosol)
   Genes: leuD and leuC

9. 2-isopropylmalate synthase (IPPS), EC 2.3.3.13
   3-Methyl-2-oxobutanoate + Acetyl-CoA + H2O -> 3-Carboxy-3-hydroxy-4-methylpentanoate + CoA + H+  (cytosol)
   Genes: leuA

10. Ketol-acid reductoisomerase (2,3-dihydroxy-3-methylbutanoate) (KARA1), EC 1.1.1.86, 1.1.1.383
   (R)-2,3-Dihydroxy-3-methylbutanoate + NADP+ <-> (S)-2-Acetolactate + H+ + NADPH  (cytosol)
   Genes: ilvC

11. Leucyl-tRNA synthetase (LEUTRS), EC 6.1.1.4
   ATP + L-Leucine + TRNA(Leu) -> AMP + L-Leucyl-tRNA(Leu) + Diphosphate  (cytosol)
   Genes: leuS

12. Valyl-tRNA synthetase (VALTRS), EC 6.1.1.9
   ATP + TRNA(Val) + L-Valine -> AMP + Diphosphate + L-Valyl-tRNA(Val)  (cytosol)
   Genes: valS

Genes: ilvH, ilvB, ilvD, ileS, leuB, leuD, leuC, leuA, ilvC, leuS, valS